substance P + H2O = L-Phe-L-Phe-Gly-L-Leu-L-Met-NH2 + substance P(1-6)
Rhea reaction RHEA:71471

Left side:
- substance P [substance P(3+)]: CHEBI:190692; formula C63H101N18O13S, charge 3; SMILES CSCC[C@H](NC(=O)[C@H](CC(C)C)NC(=O)CNC(=O)[C@H](Cc1ccccc1)NC(=O)[C@H](Cc1ccccc1)NC(=O)[C@H](CCC(N)=O)NC(=O)[C@H](CCC(N)=O)NC(=O)[C@@H]1CCCN1C(=O)[C@H](CCCC[NH3+])NC(=O)[C@@H]1CCCN1C(=O)[C@@H]([NH3+])CCCNC(N)=[NH2+])C(N)=O
- H2O [water]: CHEBI:15377; formula H2O, charge 0; SMILES O
Right side:
- L-Phe-L-Phe-Gly-L-Leu-L-Met-NH2 [L-Phe-L-Phe-Gly-L-Leu-L-Met-NH2(1+)]: CHEBI:190697; formula C31H45N6O5S, charge 1; SMILES CSCC[C@H](NC(=O)[C@H](CC(C)C)NC(=O)CNC(=O)[C@H](Cc1ccccc1)NC(=O)[C@@H]([NH3+])Cc1ccccc1)C(N)=O
- substance P(1-6) [substance P(1-6)(2+)]: CHEBI:190696; formula C32H58N12O9, charge 2; SMILES NC(=[NH2+])NCCC[C@H]([NH3+])C(=O)N1CCC[C@H]1C(=O)N[C@@H](CCCC[NH3+])C(=O)N1CCC[C@H]1C(=O)N[C@@H](CCC(N)=O)C(=O)N[C@@H](CCC(N)=O)C(=O)[O-]
Reaction SMILES (left to right): CSCC[C@H](NC(=O)[C@H](CC(C)C)NC(=O)CNC(=O)[C@H](CC1=CC=CC=C1)NC(=O)[C@H](CC1=CC=CC=C1)NC(=O)[C@H](CCC(N)=O)NC(=O)[C@H](CCC(N)=O)NC(=O)[C@@H]1CCCN1C(=O)[C@H](CCCC[NH3+])NC(=O)[C@@H]1CCCN1C(=O)[C@@H]([NH3+])CCCNC(N)=[NH2+])C(N)=O.[H]O[H]>>CSCC[C@H](NC(=O)[C@H](CC(C)C)NC(=O)CNC(=O)[C@H](CC1=CC=CC=C1)NC(=O)[C@@H]([NH3+])CC1=CC=CC=C1)C(N)=O.NC(=[NH2+])NCCC[C@H]([NH3+])C(=O)N1CCC[C@H]1C(=O)N[C@@H](CCCC[NH3+])C(=O)N1CCC[C@H]1C(=O)N[C@@H](CCC(N)=O)C(=O)N[C@@H](CCC(N)=O)C(=O)[O-]
Status: approved, chemically balanced.

Enzymes curated in Swiss-Prot (9 proteins, 9 organisms):
- Homo sapiens (Human): ACE, Angiotensin-converting enzyme (P12821; physiological direction left-to-right; experimental; PMID:6208535)
- Bos taurus (Bovine): ACE, Angiotensin-converting enzyme (P12820; physiological direction left-to-right; by similarity)
- Gallus gallus (Chicken): ACE, Angiotensin-converting enzyme (Q10751; physiological direction left-to-right; by similarity)
- Mesocricetus auratus (Golden hamster): Ace, Angiotensin-converting enzyme (Q50JE5; physiological direction left-to-right; by similarity)
- Mus musculus (Mouse): Ace, Angiotensin-converting enzyme (P09470; physiological direction left-to-right; by similarity)
- Oryctolagus cuniculus (Rabbit): ACE, Angiotensin-converting enzyme (P12822; physiological direction left-to-right; by similarity)
- Pan troglodytes (Chimpanzee): ACE, Angiotensin-converting enzyme (Q9GLN7; physiological direction left-to-right; by similarity)
- Rattus norvegicus (Rat): Ace, Angiotensin-converting enzyme (P47820; physiological direction left-to-right; by similarity)
- Sus scrofa (Pig): ACE, Angiotensin-converting enzyme (F1RRW5; physiological direction left-to-right; by similarity)

Literature: PMID:6208535
